Pathway: fatty acid biosynthesis
Organism: Xanthomonas albilineans

Class: Lipid metabolism

Member: Acyl carrier protein, gene acpP, UniProt Q9EZI1
  Location: Cytoplasm
  Function: Carrier of the growing fatty acid chain in fatty acid biosynthesis.
  Evidence for the pathway: by sequence model
